Organism: Streptococcaceae
Source: RegPrecise 3
Regulator type: RNA regulatory element
Genomes: Streptococcus mutans UA159 (1 genes); Streptococcus uberis 0140J (1 genes); Streptococcus suis 05ZYH33 (2 genes); Streptococcus gallolyticus UCN34 (1 genes)

Regulated gene orthologs, most conserved first:
- folT (Substrate-specific component FolT of folate ECF transporter): 4 of 4 genomes (SMU.600c, SUB1256, SSU05_0136, GALLO_0651)
- folC (Dihydrofolate synthase (EC 6.3.2.12) / Folylpolyglutamate synthase (EC 6.3.2.17)): 1 of 4 genomes (SSU05_0137)

Regulog: THF - Streptococcaceae
Biological process: Folate metabolism
Effector: Tetrahydrofolate
Regulator family: RF01831
